POGK protein (gene POGK, UniProt A5PJT5, BMDBP01680)

Organism: Bos taurus
Type: enzyme
General function: Involved in nucleic acid binding

Associated metabolites
trans-Aconitic acid